wzc
Escherichia coli, iPTMnet

Note: the organism is that of the substrates

Substrates (phosphorylation sites) (1):
- wzc (protein-tyrosine kinase Wzc): Y569 (UniProt); PMID 12851388
